MNXR193722: reaction in the MetaNetX namespace

Reaction: UDP-N-acetyl-alpha-D-mannosamine + alpha-L-Rha-(1->2)-alpha-L-Rha-(1->2)-alpha-D-Gal-(1->3)-alpha-D-GlcNAc-PP-Und = UDP + beta-D-ManNAc-(1->2)-alpha-L-Rha-(1->2)-alpha-L-Rha-(1->2)-alpha-D-Gal-(1->3)-alpha-D-GlcNAc-PP-Und + H(+)
Mass and charge balanced.
Compounds:
- UDP-N-acetyl-alpha-D-mannosamine (MNXM1101258; chebi:68623), C17H25N3O17P2, charge -2, SMILES CC(=O)N[C@@H]1[C@@H](OP(=O)([O-])OP(=O)([O-])OC[C@H]2O[C@@H](N3C=CC(=O)NC3=O)[C@H](O)[C@@H]2O)O[C@H](CO)[C@@H](O)[C@@H]1O
- alpha-L-Rha-(1->2)-alpha-L-Rha-(1->2)-alpha-D-Gal-(1->3)-alpha-D-GlcNAc-PP-Und (MNXM1132529; metacycM:CPD-23789), C81H133NO25P2, charge -2, SMILES CC(=O)N[C@H]1[C@@H](OP(=O)([O-])OP(=O)([O-])OC/C=C(/C)CC/C=C(/C)CC/C=C(/C)CC/C=C(/C)CC/C=C(/C)CC/C=C(/C)CC/C=C(/C)CC/C=C(/C)CC/C=C(\C)CC/C=C(\C)CCC=C(C)C)O[C@H](CO)[C@@H](O)[C@@H]1O[C@H]1O[C@H](CO)[C@H](O)[C@H](O)[C@H]1O[C@@H]1O[C@@H](C)[C@H](O)[C@@H](O)[C@H]1O[C@@H]1O[C@@H](C)[C@H](O)[C@@H](O)[C@H]1O
- UDP (MNXM1102128; chebi:58223), C9H11N2O12P2, charge -3, SMILES O=C1C=CN([C@@H]2O[C@H](COP(=O)([O-])OP(=O)([O-])[O-])[C@@H](O)[C@H]2O)C(=O)N1
- beta-D-ManNAc-(1->2)-alpha-L-Rha-(1->2)-alpha-L-Rha-(1->2)-alpha-D-Gal-(1->3)-alpha-D-GlcNAc-PP-Und (MNXM1132530; metacycM:CPD-23790), C89H146N2O30P2, charge -2, SMILES CC(=O)N[C@@H]1[C@H](O[C@H]2[C@H](O[C@H]3[C@H](O[C@H]4[C@@H](O[C@H]5[C@H](O)[C@@H](CO)O[C@H](OP(=O)([O-])OP(=O)([O-])OC/C=C(/C)CC/C=C(/C)CC/C=C(/C)CC/C=C(/C)CC/C=C(/C)CC/C=C(/C)CC/C=C(/C)CC/C=C(/C)CC/C=C(\C)CC/C=C(\C)CCC=C(C)C)[C@@H]5NC(C)=O)O[C@H](CO)[C@H](O)[C@@H]4O)O[C@@H](C)[C@H](O)[C@H]3O)O[C@@H](C)[C@H](O)[C@H]2O)O[C@H](CO)[C@@H](O)[C@@H]1O
- H(+) (MNXM1; mnx:PROTON), H, charge 1, SMILES [H+]
EC numbers: 2.4.1

The same reaction in each source database:
- MetaCyc RXN-22192: UDP-N-acetyl-alpha-D-mannosamine + alpha-L-Rha-(1->2)-alpha-L-Rha-(1->2)-alpha-D-Gal-(1->3)-alpha-D-GlcNAc-PP-Und => beta-D-ManNAc-(1->2)-alpha-L-Rha-(1->2)-alpha-L-Rha-(1->2)-alpha-D-Gal-(1->3)-alpha-D-GlcNAc-PP-Und + UDP + H+
